Reaction: S-adenosyl-L-homocysteine (MNXM1102167) + 2-o-methyladenosine-rRNAs (MNXM480750) = S-adenosyl-L-methionine (MNXM1363767) + rRNA-Holder (MNXM681211)
Not balanced or not checked.
Compounds:
- S-adenosyl-L-homocysteine (MNXM1102167; chebi:57856), C14H20N6O5S, charge 0, SMILES NC1=NC=NC2=C1N=CN2[C@@H]1O[C@H](CSCC[C@H]([NH3+])C(=O)[O-])[C@@H](O)[C@H]1O
- 2-o-methyladenosine-rRNAs (MNXM480750; seedM:cpd21916), C11H13N5O10P2*2, charge -2, SMILES [*]OP(=O)([O-])OC[C@H]1O[C@@H](N2C=NC3=C(N)N=CN=C32)[C@H](OC)[C@@H]1OP(=O)([O-])O[*]
- S-adenosyl-L-methionine (MNXM1363767; chebi:59789), C15H23N6O5S, charge 1, SMILES C[S+](CC[C@H]([NH3+])C(=O)[O-])C[C@H]1O[C@@H](N2C=NC3=C2N=CN=C3N)[C@H](O)[C@@H]1O
- rRNA-Holder (MNXM681211; seedM:cpd28537)

The same reaction in each source database:
- ModelSEED: S-Adenosyl-L-methionine + rRNA-Holder = S-Adenosyl-homocysteine + 2-o-methyladenosine-rRNAs

Names: rRNA (adenosine-2'-O-)-methyltransferase; 2.1.1.66-RXN.c; RNA-pentose methylase; S-adenosyl-L-methionine:rRNA (adenosine-2'-O)-methyltransferase; rRNA adenosine 2'-methylase; ribosomal ribonucleate adenosine 2'-methyltransferase; thiostrepton-resistance methylase
EC numbers: 2.1.1.66 (Transferred entry: 2.1.1.230)
Source identifiers: ModelSEED rxn17430
MetaNetX MNXR174018
